Text mining of the figure suggests these Homo sapiens genes: SEMA6A, MFN2, SIL1, GER, PLSA1, ZNF568, DUT, LBR

Caption: (A) Proposed biosynthetic pathway for brGDGT synthesis via brGDGT and brGTGT analogs. (i) DAG formation and headgroup addition: monomers of iso-C15-based DAG with or without a Phosphoglycerol (PG) head group attached would be condensed by the activity of Mss (ii) during the MSL formation. The detection of brGTGT analogs suggests that the activity of Mss occurs before or after the formation of ether bonds (iii), and that it could either be interrupted or proceed after the etherification process or happen simultaneously. We speculate that the etherification process (iii) proceeds via the activity of PlsA and/or Ger (see main text for details). Branched GDGTs, such as brGDGT-Ia or brGTGT-Ia, have not been detected in the analyzed samples, but we speculate here that they could be formed by the subsequent activity of Ger from brGDGT analog 3, or the brGTGT analogs detected by the activity of a yet-unknown enzyme (indicated as a question mark). We also propose an alternative pathway (B) starting with DAG formation and headgroup addition (ii), followed by etherification reactions (iii) on iso-C15-based DAG monomers, which would then be condensed via Mss (iv). Here, we have drawn all brGDGT analogs with an anti-parallel configuration, but it should be noted that we have not determined whether this is the correct configuration. For all compounds, R = PG head group. The blue and pink backgrounds indicate the brGDGT and brGTGT analogs detected in this study, being those with the blue background the ones with MSL formation, while the ones with a pink background have experienced ether lipid reduction to a certain extent
Paper: Identification of iso-diabolic acid-based tetraester and mixed ether/ester membrane-spanning lipids in members of the Bacillota provides insight into the biosynthesis of bacterial branched glycerol dialkyl glycerol tetraethers. Diana X. Sahonero-Canavesi, et al. Appl Environ Microbiol. 2026 Jun;92(6). PMC13274423, F5
Pathway figure: Proposed biosynthetic pathway for brGDGT synthesis via brGDGT and brGTGT analogs
